G6PD (Homo sapiens): relations recorded in Comparative Toxicogenomics Database
This database curates links between chemicals and genes. Its gene-to-gene pairs are inferred by rule, often only because both genes are linked to the same chemical, so the cited papers may not show a direct effect.

G6PD controls consumption of NADP [PMID 5432368].
G6PD has its expression controlled by NFE2L2 [PMID 28790194]; NOG [PMID 27188386]; TGFB1 [PMID 30165855].
G6PD has its state changed by ABCC1 [PMID 12018890, 23052202, 26598702]; AQP9 [PMID 15336539, 16968895, 19100828, 23563754, 25953102, 26598702]; CSF3 [PMID 22940758, 26598702]; FLOT1 [PMID 22669515, 25895662]; FLOT2 [PMID 22669515, 25895662]; OGA; SLC2A1 [PMID 17064664, 26598702].
G6PD is affected by (+)-epicatechin-3-O-gallate [PMID 26187476]; (S)-naringenin [PMID 25130191, 25228019]; 1-chloro-2,4-dinitrobenzene [PMID 20566472]; 1-methylphenanthrene [PMID 17690111]; 17beta-estradiol [PMID 30165855, 31646340]; 17beta-hydroxy-17-methylestra-4,9,11-trien-3-one [PMID 17152098]; 2,4,6-tribromophenol [PMID 31675489]; 2,5-dihydroxybenzoic acid [PMID 5432368]; 3,3',5,5'-tetrabromobisphenol A [PMID 31675489]; 3,4-dihydroxybenzaldehyde [PMID 29665407, 29732668]; 4,4'-sulfonyldiphenol [PMID 31121516, 31945527, 34186270]; 4-chlorobiphenyl [PMID 25417049]; 4-hydroxyphenyl retinamide [PMID 25246272]; 5-methylphenazinium methyl sulfate [PMID 1901343]; 9-cis-retinoic acid [PMID 15982314]; Aluminum [PMID 16572710, 16979867]; Arsenic [PMID 32525701]; Arsenic Trioxide [PMID 25419056, 26598702]; Augmentin [PMID 34767876]; Bandrowski's base [PMID 20566472]; Bisphenol B [PMID 34186270]; Copper [PMID 20971185]; Lactic Acid [PMID 20566472]; Mercury [PMID 10798623, 16752219]; N,N,N',N'-tetrakis(2-pyridylmethyl)ethylenediamine [PMID 12888634, 17018880].
G6PD is affected by acetylsalicylic acid [PMID 5432368]; aflatoxin B1 [PMID 27153756]; all-trans-4-oxoretinoic acid [PMID 15982314]; all-trans-retinoic acid [PMID 15982314, 33167477]; alpha-hexylcinnamaldehyde [PMID 20566472]; amiodarone [PMID 19774075]; amosite asbestos [PMID 14613721, 18370412]; antimycin A [PMID 33512557]; aristolochic acid A [PMID 33212167]; arsenite(3-) [PMID 31646340]; artenimol; azoxystrobin [PMID 33512557]; benzatropine [PMID 34122009]; benzo[a]pyrene [PMID 17690111, 24464499, 27901495]; benzo[b]fluoranthene [PMID 17690111]; benzoic acid [PMID 20566472]; beta-naphthoflavone [PMID 32858204]; birabresib [PMID 35486664]; bisphenol A [PMID 22649256, 27474941, 28159858, 29275510, 30248606, 31675489 and 2 more]; bisphenol F [PMID 34186270]; bortezomib [PMID 20977926]; cadmium atom [PMID 18394669, 24095957, 31646340]; cadmium dichloride [PMID 12717738, 15252869, 15454312, 18414974, 18548748, 18561905 and 5 more]; caffeic acid [PMID 25130191]; caffeine [PMID 35688186].
G6PD is affected by calcitriol [PMID 8910257, 12040012, 16002434, 21592394, 26485663]; cannabidiol [PMID 34122009]; carnosine [PMID 32745495]; chlorite [PMID 27478981]; chlorpromazine [PMID 15924885]; cinnamaldehyde [PMID 19524605]; cinnamyl alcohol [PMID 20566472]; cisplatin [PMID 21151649, 27392435, 33545341]; clavulanic acid [PMID 34767876]; clozapine [PMID 34122009]; cobalt dichloride [PMID 19376846]; copper(II) chloride [PMID 32745495]; crocidolite asbestos [PMID 18370412]; curcumin [PMID 36924976]; cyclosporin A [PMID 25562108, 27989131]; decabromodiphenyl ether [PMID 31675489]; deguelin [PMID 33512557]; dibenz[a,h]anthracene [PMID 17690111]; dibenzo[a,l]pyrene [PMID 17690111]; diethyl maleate [PMID 30261343, 33545341]; dipotassium bis[mu-tartrato(4-)]diantimonate(2-) trihydrate [PMID 28713220]; diquat [PMID 8934631, 28108222]; disulfiram [PMID 20566472]; dorsomorphin [PMID 27188386]; doxorubicin [PMID 16404146, 29803840].
G6PD is affected by ellagic acid [PMID 25130191]; enzyme inhibitor [PMID 23301498]; eugenol [PMID 20566472]; fenpyroximate [PMID 33512557]; ferulic acid [PMID 25130191]; fluoranthene [PMID 17690111]; fluoride salt [PMID 19945446]; fulvestrant [PMID 31646340]; genistein 7-O-beta-D-glucoside [PMID 16719502]; glutaraldehyde [PMID 19490936]; glutathione [PMID 14613721]; glycidyl methacrylate [PMID 36641056]; gold molecular entity [PMID 34973136]; hesperidin [PMID 25130191]; hexane [PMID 20566472]; hydrogen peroxide [PMID 15336504]; hypochlorous acid [PMID 36924976]; isoeugenol [PMID 20566472]; isoflavones [PMID 17374662]; isoniazide [PMID 20433247]; isotretinoin [PMID 15982314, 20436886]; ivermectin [PMID 32959892]; ketoconazole [PMID 25399406]; melatonin [PMID 25903262]; methyl salicylate [PMID 20566472].
G6PD is affected by methylene blue [PMID 1901343]; methylmercury chloride [PMID 23103053, 28001369]; nickel sulfate [PMID 20566472]; nitroprusside; ochratoxin A [PMID 32905824]; paracetamol [PMID 22230336, 25399406]; phenylmercury acetate [PMID 26272509, 27188386]; picoxystrobin [PMID 33512557]; potassium chromate [PMID 7753043]; potassium dichromate [PMID 1512015, 21681464, 29665407]; propan-2-ol [PMID 20566472]; pyrroles [PMID 1901343]; quercetin [PMID 21632981]; ribonucleotide; rotenone [PMID 28374803, 33512557, 36586010]; silibinin [PMID 25903262]; silicon dioxide [PMID 25895662]; sinapic acid [PMID 25130191]; sodium arsenite [PMID 19635623, 20371363, 24866292, 25493608, 27287256, 28589171 and 4 more]; sodium dodecyl sulfate [PMID 20566472]; sodium nitrite [PMID 26231821]; sulforaphane [PMID 26833863]; sunitinib [PMID 31533062]; tamoxifen [PMID 14699072]; tert-butyl hydroperoxide [PMID 12628296, 15336504, 16928893].
G6PD is affected by testosterone [PMID 21592394]; thimerosal [PMID 27188386]; titanium dioxide [PMID 23825117, 34973136]; trans-piceid [PMID 25130191]; valproic acid [PMID 25064622, 25399406, 25979313, 29154799]; vanillin [PMID 37336463]; vorinostat [PMID 27188386]; zinc sulfate [PMID 15922008, 17018880].